A human disease entry

Genes:
  (RUSAT1) HOXA11 (homeobox A11)
  (RUSAT2) MECOM (MDS1 and EVI1 complex locus)

Name of this disease: Radioulnar synostosis with amegakaryocytic thrombocytopenia
KEGG disease H00867
Category: Congenital malformation

This disease is a rare combination of proximal radio-ulnar synostosis and congenital amegakaryocytic thrombocytopenia. Bruising and bleeding problems are observed since birth in affected individuals. The disease is related with HOXA11 mutation.

Classification:
  Human diseases in ICD-11 classification > 03 Diseases of the blood or blood-forming organs > Coagulation defects, purpura or other haemorrhagic or related conditions > 3B64  Thrombocytopenia

Cross-references:
  ICD-11: 3B64.01
  MeSH: C565328
  OMIM: 605432 616738

References:
  Thompson AA and Nguyen LT. Amegakaryocytic thrombocytopenia and radio-ulnar synostosis are associated with HOXA11 mutation. Nat Genet 26:397-8 (2000) PMID:11101832 [RUSAT1]
  Niihori T et al. Mutations in MECOM, Encoding Oncoprotein EVI1, Cause Radioulnar Synostosis with Amegakaryocytic Thrombocytopenia. Am J Hum Genet 97:848-54 (2015) PMID:26581901 [RUSAT2]
